Flrt1
Organism: Mus musculus
Protein name: Leucine-rich repeat transmembrane protein FLRT1

Ligands in cell-cell communication lists:
1. Flrt1 (Leucine-rich repeat transmembrane protein FLRT1): listed by CellChatDB v2; FLRT signalling; cell-cell contact; PMID 27091502
2. Unc5a (Netrin receptor UNC5A): listed by ConnectomeDB2025; PMID 26633812
3. Unc5b (Netrin receptor UNC5B): listed by ConnectomeDB2025; PMID 26633812
4. Unc5c (Netrin receptor UNC5C): listed by ConnectomeDB2025; PMID 26633812
5. Unc5d (Netrin receptor UNC5D): listed by ConnectomeDB2025; PMID 26633812